# hsa-miR-4264

Organism: Homo sapiens
Source: miRTarBase
Content: experimentally tested microRNA to target interactions; genes are those of the organism named

Weak evidence from HITS-CLIP, PMID 19536157 (7):
LRRC42, FSTL3, THRB, PHF12, PCYT1A, OPA3, SETBP1

Weak evidence from HITS-CLIP, PMID 21572407 (1):
CNTNAP5

Weak evidence from HITS-CLIP, PMID 23313552 (7):
ASB16, CLIC4, PODXL, RPP25, SLCO3A1, TM4SF1, USP37

Weak evidence from HITS-CLIP, PMID 23706177 (1):
FLG2

Weak evidence from HITS-CLIP, PMID 23824327 (28):
- AP5B1 (adaptor related protein complex 5 subunit beta 1)
- CEP76 (centrosomal protein 76)
- CREBBP (CREB binding lysine acetyltransferase)
- DLEU1 (deleted in lymphocytic leukemia 1)
- ESR1 (estrogen receptor 1)
- FCHSD1 (FCH and double SH3 domains 1)
- FGF9 (fibroblast growth factor 9)
- HCAR1 (hydroxycarboxylic acid receptor 1)
- KCNK10 (potassium two pore domain channel subfamily K member 10)
- MED28 (mediator complex subunit 28)
- NEK8 (NIMA related kinase 8)
- NOL10 (nucleolar protein 10)
- OCIAD2 (OCIA domain containing 2)
- PHF1 (PHD finger protein 1)
- PKN2 (protein kinase N2)
- PKP1 (plakophilin 1)
- PLEKHM3 (pleckstrin homology domain containing M3)
- PRR3 (proline rich 3)
- RASGRP3 (RAS guanyl releasing protein 3)
- SENP1 (SUMO specific peptidase 1)
- SNX9 (sorting nexin 9)
- SORD (sorbitol dehydrogenase)
- TFDP2 (transcription factor Dp-2)
- TIMM29 (translocase of inner mitochondrial membrane 29)
- XIAP (X-linked inhibitor of apoptosis)
- ZNF195 (zinc finger protein 195)
- ZNF583 (zinc finger protein 583)
- ZNF844 (zinc finger protein 844)

Weak evidence from HITS-CLIP, PMID 27418678 (2):
GNPTAB, ZNF551

Weak evidence from HITS-CLIP, PMID 28735896 (1):
APLN

Weak evidence from PAR-CLIP, PMID 20371350 (2):
- IGFBP5 (insulin like growth factor binding protein 5)
- PHAX (phosphorylated adaptor for RNA export)

Weak evidence from PAR-CLIP, PMID 21572407 (6):
- KLHL15 (kelch like family member 15)
- CEP55 (centrosomal protein 55)
- ADIPOR2 (adiponectin receptor 2)
- RAB23 (RAB23, member RAS oncogene family)
- GABRG1 (gamma-aminobutyric acid type A receptor subunit gamma1)
- PALM2AKAP2 (PALM2 and AKAP2 fusion)

Weak evidence from PAR-CLIP, PMID 22012620 (5):
FADS6, H2BC5, PLGRKT, TRIM4, YWHAE

Weak evidence from PAR-CLIP, PMID 22100165 (3):
ARL15, COL4A5, CXXC4

Weak evidence from PAR-CLIP, PMID 22291592 (1):
FITM2

Weak evidence from PAR-CLIP, PMID 23446348 (3):
- HOXC8 (homeobox C8)
- KPNA4 (karyopherin subunit alpha 4)
- RYK (receptor like tyrosine kinase)

Weak evidence from PAR-CLIP, PMID 23592263 (14):
- CCDC6 (coiled-coil domain containing 6)
- CDKL1 (cyclin dependent kinase like 1)
- DUSP2 (dual specificity phosphatase 2)
- FOXK2 (forkhead box K2)
- KIF21B (kinesin family member 21B)
- KLHL28 (kelch like family member 28)
- LZIC (leucine zipper and CTNNBIP1 domain containing)
- MYLIP (myosin regulatory light chain interacting protein)
- NAA50 (N-alpha-acetyltransferase 50, NatE catalytic subunit)
- NOLC1 (nucleolar and coiled-body phosphoprotein 1)
- PPP6R1 (protein phosphatase 6 regulatory subunit 1)
- RAP1GDS1 (Rap1 GTPase-GDP dissociation stimulator 1)
- TMEM43 (transmembrane protein 43)
- ZNF24 (zinc finger protein 24)

Weak evidence from PAR-CLIP, PMID 26701625 (8):
BBC3, BCL2L12, H2AX, HDGF, PPP6R3, PRSS8, SLC7A5, ZBTB7A

Weak evidence from PAR-CLIP, PMID 27292025 (9):
- ABHD12 (abhydrolase domain containing 12, lysophospholipase)
- AOPEP (aminopeptidase O (putative))
- GPN2 (GPN-loop GTPase 2)
- RAB42 (RAB42, member RAS oncogene family)
- RPS28 (ribosomal protein S28)
- RTCB (RNA 2',3'-cyclic phosphate and 5'-OH ligase)
- SPPL2A (signal peptide peptidase like 2A)
- THAP6 (THAP domain containing 6)
- WASF2 (WASP family member 2)
